MNXR194512: 3-oxo-Delta(1)-steroid hydratase/dehydrogenase

Reaction: AH2 (MNXM1105763) + 17beta-hydroxyandrostan-1,3-dione (MNXM150259) = A (MNXM35) + Delta(1)-dihydrotestosterone (MNXM48972) + H2O (WATER)
Not balanced or not checked.
EC numbers: 1.17.99.11 (3-oxo-Delta(1)-steroid hydratase/dehydrogenase)

The same reaction in each source database:
- Rhea 65860: Delta(1)-dihydrotestosterone + A + H2O = 17beta-hydroxyandrostan-1,3-dione + AH2
